dihydroneopterin phosphate aldolase
EC 4.1.2.59
Class: Lyases > Carbon-carbon lyases > Aldehyde-lyases
Systematic name: 7,8-dihydroneopterin 3'-phosphate glycolaldehyde phosphate-lyase [6-(hydroxymethyl)-7,8-dihydropterin-forming]
Also called: H2NMP aldolase

Reaction:
  7,8-dihydroneopterin 3'-phosphate = 6-(hydroxymethyl)-7,8-dihydropterin + glycolaldehyde phosphate

Reactions in KEGG:
  Dihydroneopterin phosphate <=> 6-(Hydroxymethyl)-7,8-dihydropterin + Glycolaldehyde phosphate (R11718)

Substrates:
  7,8-dihydroneopterin 3'-phosphate

Products:
  6-(hydroxymethyl)-7,8-dihydropterin; glycolaldehyde phosphate

Pathways:
  Folate biosynthesis (map00790)
  Metabolic pathways (map01100)

Comment:
  The enzyme participates in methanopterin biosynthesis the archaeon Pyrococcus furiosus. The enzyme is specific for 7,8-dihydroneopterin 3'-phosphate. cf. EC 4.1.2.25, dihydroneopterin aldolase and EC 4.1.2.60, dihydroneopterin triphosphate aldolase.

Orthologs:
  dihydroneopterin phosphate aldolase (K22102)

History:
  EC 4.1.2.59 created 2017

References:
  de Crecy-Lagard V et al. Comparative genomics guided discovery of two missing archaeal enzyme families involved in the biosynthesis of the pterin moiety of tetrahydromethanopterin and tetrahydrofolate. ACS Chem Biol 7:1807-16 (2012) PMID:22931285
